Pathway figure: Beta-Catenin is a multifunctional protein that localizes at cell-cell contacts, the nucleus, cytosol and centrosomes
Paper: β-catenin: A multi-functional protein’s role at the centrosome and implications for a broader role in cell division. Bertrade C. Mbom, et al. Bioessays. ;35(9):804-809. PMC3983869, Figure 1
Possible Homo sapiens genes, matched automatically to the figure's text: CDH1, APC, GSK3B, CTNNB1

Caption: β-Catenin is a multifunctional protein that localizes at cell-cell contacts, the nucleus, cytosol and centrosomes. Cortical proteins and Wnt signaling components have been implicated in regulating cell cycle progression. Additionally, β-catenin destruction pathway proteins (APC, Axin, GSK3β) are also located at the centrosome and are involved in similar functions as β-catenin suggesting a cross-talk between these 3 distinct cellular pools of proteins.
